Relations of Homo sapiens ABCC3 in Comparative Toxicogenomics Database, through Pathway Commons
This database curates links between chemicals and genes. Its gene-to-gene pairs are inferred by rule, often only because both genes are linked to the same chemical, so the cited papers may not show a direct effect.

ABCC3 catalyses a step that follows the step catalysed by ABCC2 [PMID 22027652]; ADIPOQ [PMID 19081562, 35066093]; AKR1C3 [PMID 19010312, 20036328, 35066093]; BMP15 [PMID 22366471, 35066093]; BMP2 [PMID 23313114, 35066093]; CGA [PMID 19501113, 20378682, 22451503, 35066093]; CGB3 [PMID 8263139, 18191855, 19368227, 20130263, 22429990, 22461451 and 2 more]; CGB5 [PMID 8263139, 18191855, 19368227, 20130263, 22429990, 22461451 and 2 more]; CGB8 [PMID 8263139, 18191855, 19368227, 20130263, 22429990, 22461451 and 2 more]; COMT [PMID 15288375, 35066093]; CYP19A1 [PMID 9435150, 16024248, 16030167, 16054388, 16569475, 21259292 and 4 more]; CYP1A1 [PMID 31374317, 35066093]; CYP2C19 [PMID 9714305, 35066093]; CYP3A4 [PMID 14722317, 22524704]; ESR1 [PMID 16061840, 35066093]; ESRRA [PMID 20351196, 35066093]; FGF8 [PMID 35066093]; FGF9 [PMID 22798350, 35066093]; FSHB [PMID 8263139, 17028438, 18535249, 19081562, 19501113, 22067323 and 12 more]; GDF9 [PMID 22366471, 35066093]; HSD17B1 [PMID 16054388, 18855374, 35066093]; HSD17B12 [PMID 16166196, 17280614, 17641292, 35066093]; HSD17B2 [PMID 16054388, 35066093]; HSD17B4 [PMID 16054388, 35066093]; HSD17B7 [PMID 16054388, 35066093].
ABCC3 catalyses a step that follows the step catalysed by IGF1 [PMID 17656051, 19081562, 21239528, 21315524, 22798350, 23152920 and 2 more]; IGF2 [PMID 24055520, 35066093]; LHB [PMID 8263139, 19394185, 23433069, 35066093]; NAMPT [PMID 23315983, 35066093]; PRL [PMID 2943108, 12650681, 35066093]; SULT1E1 [PMID 35066093]; TGFB1 [PMID 18635743, 35066093]; TNF [PMID 16030167, 35066093].
ABCC3 changes the state of ABCC1 [PMID 18336795]; NR1H4 [PMID 19445040, 30639138]; SLCO1B1 [PMID 30639138, 31254566].
ABCC3 has its expression controlled by ABCC2 [PMID 16952291]; CGB3 [PMID 19955106]; CGB5 [PMID 19955106]; CGB8 [PMID 19955106]; INS [PMID 28628672]; MAPK14 [PMID 27507784]; NR1I2 [PMID 28058446, 34217791]; NR1I3 [PMID 28058446]; PPARA [PMID 19710929]; SULT2A1 [PMID 14570758, 22496397]; VDR [PMID 30419252].
ABCC3 has its state changed by GSTP1 [PMID 22552776, 29411558].
ABCC3 is affected by (+)-artemisinin [PMID 18463201]; (-)-anisomycin [PMID 27507784]; 1,4-phenylenediamine [PMID 16314067]; 17alpha-ethynylestradiol [PMID 14722317]; 17beta-estradiol [PMID 15072547, 17404688, 19619570, 21185374, 23019147, 32145629]; 17beta-estradiol 17-glucosiduronic acid [PMID 17569508]; 17beta-hydroxy-5alpha-androstan-3-one [PMID 17003774]; 2,2',5,5'-tetrachlorobiphenyl [PMID 36804509]; 2,3,7,8-tetrachlorodibenzodioxine [PMID 15833929, 18796159, 19619570, 20005886, 20106945, 21095216 and 8 more]; 2-acetamidofluorene [PMID 10691972, 12801967]; 3-isobutyl-1-methyl-7H-xanthine [PMID 28628672]; 4,4'-sulfonyldiphenol [PMID 28628672]; 5-aza-2'-deoxycytidine [PMID 11509559, 23137910]; 6-chloro-2,3,4,9-tetrahydro-1H-carbazole-1-carboxamide [PMID 29545174]; Aflatoxin B2 alpha [PMID 30157460]; Arsenic [PMID 32525701]; Arsenic Trioxide [PMID 22214486]; Copper [PMID 20971185]; Dasatinib [PMID 20579391]; Diallyl sulfide [PMID 22397993]; Diglycolic acid [PMID 29890265]; Docetaxel [PMID 19944135]; MK 571 [PMID 19647055, 27676153]; Meclizine [PMID 34217791]; N-acetyl-L-cysteine [PMID 11820781].
ABCC3 is affected by N-benzoylglycine [PMID 30639138]; N-nitrosodimethylamine [PMID 17547211]; Resveratrol [PMID 18634814, 19114588]; SB 203580 [PMID 27507784]; Senkirkine [PMID 26100227]; Silver [PMID 25976698, 26014281]; Verapamil [PMID 16636798]; Vincristine [PMID 19944135]; acetaminophen O-beta-D-glucosiduronic acid [PMID 17569508]; acrolein [PMID 32699268, 32845096]; afimoxifene [PMID 15072547]; aflatoxin B1 [PMID 27153756, 30157460]; all-trans-retinoic acid [PMID 16249480]; alpha-pinene [PMID 32699268]; ampicillin [PMID 21632981]; antimonite [PMID 32076005]; aristolochic acid A [PMID 17483316, 33212167]; arsenite(3-) [PMID 23974009]; atazanavir sulfate [PMID 32152650]; benzbromarone [PMID 31348918]; benzo[a]pyrene [PMID 16545412, 20106945, 21632981, 22316170, 27901495, 32417428]; benzo[e]pyrene [PMID 30157460]; bisphenol A [PMID 18634814, 25181051, 28628672, 29275510, 30903817]; bisphenol F [PMID 28628672]; bosentan [PMID 28369585].
ABCC3 is affected by buserelin [PMID 19955106]; butan-1-ol [PMID 29432896]; butanal [PMID 26079696]; cadmium dichloride [PMID 25596134, 33453195]; calcipotriol [PMID 30419252]; calcitriol [PMID 15824121]; cannabidiol [PMID 31052254, 31518892]; chenodeoxycholic acid [PMID 20888898, 25055961, 25582706, 27743861, 32152650, 33819548]; chloroacetaldehyde [PMID 25596134]; chlorpromazine [PMID 15924885]; cholic acid [PMID 12971955, 25055961, 25582706]; cinnamaldehyde [PMID 19524605]; cisplatin [PMID 20737486, 29890265]; clodronic acid [PMID 25596134]; clotrimazole [PMID 27507784]; cobalt dichloride [PMID 19376846]; coniferyl aldehyde [PMID 26275128]; copper(II) sulfate [PMID 16283523, 19549813]; cortisol [PMID 15979871]; cycloheximide [PMID 15072547]; cyclosporin A [PMID 16636798, 19770486, 20106945, 24973091, 25562108, 25596134 and 2 more]; cyproconazole; deoxycholic acid [PMID 17569508, 25055961, 32152650, 33819548]; deoxynivalenol [PMID 31863870]; dexamethasone [PMID 15908472, 15979871, 25047013, 28628672].
ABCC3 is affected by diallyl disulfide [PMID 22397993]; diallyl trisulfide [PMID 22397993, 34995734]; diethylstilbestrol [PMID 19371625]; disodium selenite [PMID 24383545]; doxorubicin [PMID 18463201]; ethanol [PMID 15353170, 19167417, 34217791]; formaldehyde [PMID 27664576]; fulvestrant [PMID 15072547]; furosemide [PMID 12704183]; genistein [PMID 19371625, 32186404]; glutathione [PMID 15210835]; glycochenodeoxycholic acid [PMID 32152650, 33819548]; glycocholic acid [PMID 32152650, 33819548]; glycodeoxycholic acid [PMID 32152650, 33819548]; hydrogen peroxide [PMID 20044591]; hydroquinone [PMID 31256213]; indometacin [PMID 11820781, 12704183, 16636798, 28628672]; isoprenaline [PMID 21335049, 24286936]; lead(0) [PMID 19921347]; lithocholic acid [PMID 14570758, 15358766, 15824121, 20888898, 20977460, 25055961]; macitentan [PMID 28369585]; menadione [PMID 20044591]; methapyrilene [PMID 28935588, 30157460]; methotrexate [PMID 23897011]; methoxsalen [PMID 30419252].
ABCC3 is affected by methylmercury compound [PMID 22129749]; methyltestosterone [PMID 27344345]; metyrapone [PMID 14570758]; mifepristone [PMID 14570758, 15456840]; nefazodone [PMID 32152650]; nickel sulfate [PMID 16314067, 22714537]; nifedipine [PMID 14570758]; nocodazole [PMID 10691972]; okadaic acid [PMID 31926150]; oltipraz [PMID 12920174, 15833929, 16837569, 22496397, 30114225]; ozone [PMID 32699268, 32845096]; paclitaxel [PMID 20737486, 29625142]; paracetamol [PMID 21420995, 22230336, 33819548]; parthenolide [PMID 18463201]; perfluorooctane-1-sulfonic acid [PMID 32253466]; perfluorooctanoic acid [PMID 19162173, 32253466]; phenobarbital [PMID 12920174, 15908472, 15986414, 35881160]; pirinixic acid [PMID 19710929]; potassium chromate [PMID 22714537]; prednisone [PMID 15979871]; pregnenolone 16alpha-carbonitrile [PMID 14570758, 15456840, 15833929, 15986414, 19162173, 22496397 and 2 more]; probenecid [PMID 12704183]; progesterone [PMID 17404688, 21795739]; propanal [PMID 26079696]; propiconazole [PMID 36291160].
ABCC3 is affected by rifampicin [PMID 14570758, 16837569, 16952291, 19041851, 20832446, 23137910 and 1 more]; senecionine [PMID 26100227, 31606820]; silicon dioxide [PMID 25895662]; simvastatin [PMID 18463201]; sodium arsenite [PMID 25493608, 29361514]; sodium dichromate [PMID 17685462]; sodium dodecyl sulfate [PMID 31734321]; sulforaphane [PMID 31838189]; sulindac [PMID 11820781]; tartrazine [PMID 33819548]; taurocholic acid [PMID 17569508]; tebuconazole [PMID 36291160]; temozolomide [PMID 31758290]; tolvaptan [PMID 26507107]; trichostatin A [PMID 10691972]; triclosan [PMID 29849464, 34681664]; tris(2-butoxyethyl) phosphate [PMID 29024780]; troglitazone [PMID 19022234, 27507784]; urethane [PMID 28818685]; ursodeoxycholic acid [PMID 12971955, 16764892, 18687751, 25055961, 25582706]; valproic acid [PMID 17381134, 25979313, 28001369, 29501571, 32437819]; volatile organic compound [PMID 32699268]; zearalenone [PMID 19371625, 19647055]; zidovudine [PMID 24292225].